Homogentisate 1,2-dioxygenase (HGO, UniProt Q9ZRA2)

Organism: Arabidopsis thaliana
EC: 1.13.11.5

Reactions catalysed:
Homogentisic acid + Oxygen => Hydrogen Ion + Maleylacetoacetic acid